Proposed diagram of the photorespiratory nitrogen cycle involving respiratory Glu metabolism with release of ammonium and 2-oxoglutarate between three subcellular compartments
Glutamine Synthetase-Glutamate Synthase Pathway and Glutamate Dehydrogenase Play Distinct Roles in the Sink-Source Nitrogen Cycle in Tobacco. Céline Masclaux-Daubresse, et al. Plant Physiol. 2006 Feb;140(2):444-456. PMC1361315, Figure 1

Proposed diagram of the photorespiratory nitrogen cycle involving respiratory Glu metabolism with release of ammonium and 2-oxoglutarate between three subcellular compartments. Ammonium can be produced during photorespiration and oxidative deamination of Glu by GDH and assimilated by the action of the GS-GOGAT pathway. The stoichiometry of the cycle is not included. GDC, Gly decarboxylase multienzyme complex (EC 1.4.4.2/2.1.2.10); GGAT, Glu:glyoxylate aminotransferase (EC 2.6.1.4); SHMT, Ser hydroxymethyltransferase (EC 2.1.2.1); SGAT, Ser:glyoxylate aminotransferase (EC 2.6.1.45); CH2-THF, N5,N10-methylene tetrahydrofolate; G3P, glycerate-3-P; OH-pyruvate, hydroxypyruvate; RuBP, ribulose 1,5-bisphoshate.
